Relations of Homo sapiens SNHG19 in Comparative Toxicogenomics Database, through Pathway Commons

SNHG19 is affected by Lactic Acid [PMID 30851411]; acrylamide [PMID 32763439]; aflatoxin B1 [PMID 27153756]; methylisothiazolinone [PMID 31629900]; rotenone [PMID 29955902]; valproic acid [PMID 25979313, 28001369].